Organism: Escherichia coli K-12 MG1655
General function: regulation of endoribonuclease activity
Specific function: Globally modulates RNA abundance by binding to RNase E (Rne) and regulating its endonucleolytic activity. Can modulate Rne action in a substrate-dependent manner by altering the composition of the degradosome.

Gene Ontology:
Function: cytoplasm; endoribonuclease inhibitor activity; enzyme binding; mRNA catabolic process; negative regulation of catalytic activity; negative regulation of endoribonuclease activity; regulation of catalytic activity; regulation of endoribonuclease activity; ribonuclease inhibitor activity

Protein: Regulator of ribonuclease activity B (rraB, b4255, UniProt P0AF90)